SynGO synapse annotation of Snap47
Organism: Mus musculus
Type: Gene Ontology causal activity model
Rationale: Fig.5: "Postsynaptic SNAP-47 KD Impairs LTP without Altering Basal Synaptic Transmission or Constitutive Recycling" Fig.6: "SNARE-Dependent Interaction Is Required for SNAP-47's Role in LTP" Literal: "These findings suggest that SNAP-47 specifically participates in the fusion machinery that is responsible for AMPAR exocytosis during LTP.". Experimental description: - Dissociated cultures: "Dissociated hippocampal cultures were prepared from newborn C57BL/6 mice" - Slice recordings: "CD1 (Charles River) mice (8-12 g) were prepared for stereotactic injection using standard procedures approved..." - Species of the overexpressed protein is not stated in the manuscript. - Annotation to mouse species is made based on the shRNA experiments in mouse neurons.
Gene products: Snap47

Annotated activities:
1. activity of Snap47 [RNAi, cell-based assay, confocal microscopy, over expression analysis, patch-clamp recording: PMID 23395379]
   part of: exocytic insertion of neurotransmitter receptor to postsynaptic membrane (occurs in glutamatergic synapse (part of hippocampal formation)) [PMID 23395379]